One subsystem of iAF692, a genome-scale metabolic model of Methanosarcina barkeri str. Fusaro: 14 reactions and 15 genes.

1. Nalpha-(beta-alanyl)-L-histidine hydrolase IR
   L-Carnosine + H2O <-> Beta-Alanine + L-Histidine  (cytosol)
   Genes: Mbar_A3039

2. Histidine decarboxylase, EC 4.1.1.22, 4.1.1.28
   H+ + L-Histidine -> CO2 + Histamine extracellular  (cytosol)
   Genes: Mbar_A2979

3. Histidyl-tRNA synthetase, EC 6.1.1.21
   ATP + L-Histidine + TRNA(His) -> AMP + L-Histidyl-tRNA(His) + Diphosphate  (cytosol)
   Genes: Mbar_A3452

4. Phosphoribosylpyrophosphate synthetase, EC 2.7.6.1
   ATP + Alpha-D-Ribose 5-phosphate <-> AMP + H+ + 5-Phospho-alpha-D-ribose 1-diphosphate  (cytosol)
   Genes: Mbar_A0363

5. ATP phosphoribosyltransferase, EC 2.4.2.17
   ATP + 5-Phospho-alpha-D-ribose 1-diphosphate -> Diphosphate + 1-(5-Phosphoribosyl)-ATP  (cytosol)
   Genes: Mbar_A1312

6. Phosphoribosyl-ATP pyrophosphatase, EC 3.6.1.31
   H2O + 1-(5-Phosphoribosyl)-ATP -> H+ + Diphosphate + 1-(5-Phosphoribosyl)-AMP  (cytosol)
   Genes: Mbar_A2166

7. Phosphoribosyl-AMP cyclohydrolase, EC 3.5.4.19
   H2O + 1-(5-Phosphoribosyl)-AMP -> 1-(5-Phosphoribosyl)-5-[(5-phosphoribosylamino)methylideneamino]imidazole-4-carboxamide  (cytosol)
   Genes: Mbar_A3654

8. 1-(5-phosphoribosyl)-5-[(5-phosphoribosylamino)methylideneamino)imidazole-4-carboxamide isomerase, EC 5.3.1.16
   1-(5-Phosphoribosyl)-5-[(5-phosphoribosylamino)methylideneamino]imidazole-4-carboxamide -> 5-[(5-phospho-1-deoxyribulos-1-ylamino)methylideneamino]-1-(5-phosphoribosyl)imidazole-4-carboxamide  (cytosol)
   Genes: Mbar_A1311 or Mbar_A1100

9. Imidazole-glycerol-3-phosphate synthase, EC 4.1.3.-, 2.4.2.-
   L-Glutamine + 5-[(5-phospho-1-deoxyribulos-1-ylamino)methylideneamino]-1-(5-phosphoribosyl)imidazole-4-carboxamide -> 5-Amino-1-(5-Phospho-D-ribosyl)imidazole-4-carboxamide + D-erythro-1-(Imidazol-4-yl)glycerol 3-phosphate + L-Glutamate + H+  (cytosol)
   Genes: Mbar_A1514 and Mbar_A3476

10. Imidazoleglycerol-phosphate dehydratase, EC 4.2.1.19
   D-erythro-1-(Imidazol-4-yl)glycerol 3-phosphate -> H2O + 3-(Imidazol-4-yl)-2-oxopropyl phosphate  (cytosol)
   Genes: Mbar_A1310

11. Histidinol-phosphate transaminase, EC 2.6.1.9
   L-Glutamate + 3-(Imidazol-4-yl)-2-oxopropyl phosphate -> 2-Oxoglutarate + L-Histidinol phosphate  (cytosol)
   Genes: Mbar_A0872

12. Histidinol-phosphatase, EC 3.1.3.15
   H2O + L-Histidinol phosphate -> L-Histidinol + Phosphate  (cytosol)
   Genes: Mbar_A1310

13. Histidinol dehydrogenase, EC 1.1.1.23
   H2O + L-Histidinol + 2 Nicotinamide adenine dinucleotide -> 3 H+ + L-Histidine + 2 Nicotinamide adenine dinucleotide - reduced  (cytosol)
   Genes: Mbar_A3507

14. Ribose-5-phosphate isomerase, EC 5.3.1.6
   Alpha-D-Ribose 5-phosphate <-> D-Ribulose 5-phosphate  (cytosol)
   Genes: Mbar_A3172

Subsystem: Histidine Metabolism